deflazacort
Homo sapiens, Comparative Toxicogenomics Database, MeSH C021988

Deflazacort results in increased activity of protein:
- NR3C1 (PMID 15362971)
